Relations of Homo sapiens MAPK3 in PhosphoSitePlus, through Pathway Commons

MAPK3 changes the state of ATF2 [PMID 7535770, 7737129, 7737130, 7824938, 10777545, 10821277 and 66 more]; BRAF [PMID 8621729, 11698404, 14654779, 15302935, 15664191, 16508002 and 30 more]; CASP8 [PMID 8681376, 9311998, 10783243, 10894160, 10894161, 11278665 and 11 more]; CDK2 [PMID 1396589, 8443411, 9038181, 10085115, 10931829, 10962581 and 56 more]; CDKN1A [PMID 12058028, 12730199, 15964852, 16508017, 16964243, 17325029 and 17 more]; CDKN1B [PMID 10375532, 10781063, 10831586, 10931950, 11250155, 11425869 and 44 more]; CREM [PMID 11466319, 18220336, 18669648, 19276368, 19664994, 21712546 and 4 more]; ELK1 [PMID 7588619, 7889942, 8007980, 8262053, 8386592, 8477450 and 45 more]; ELK4 [PMID 9130707, 15082862, 15207816, 26028036]; ETV6 [PMID 12435397, 15060146, 15082862, 18022807, 18212344, 19369195 and 17 more]; FGFR1 [PMID 12419216, 12974390, 18411303, 18452557, 19652666, 23405013 and 2 more]; FGFR2 [PMID 12419216, 12974390, 18452557, 19652666, 24275569, 31146385]; FOS [PMID 7588633, 7816602, 10617617, 11739397, 12134156, 12972619 and 14 more]; HNF4A [PMID 12740371, 16351573, 17317687, 20371703, 21598922, 21708125 and 3 more]; IRS1 [PMID 7739560, 8816480, 9335553, 12510059, 12917346, 14769130 and 16 more]; JUN [PMID 1496019, 1922387, 7600582, 7737130, 7744008, 7992057 and 167 more]; MAP2K1 [PMID 7565670, 7565795, 7731720, 7929275, 7935411, 8013650 and 53 more]; MARS1 [PMID 5338216, 5572099, 10567402, 14975237, 18644867, 18669648 and 15 more]; NR3C1 [PMID 9482836, 12351702, 17185395, 17440046, 18669648, 19812390 and 17 more]; RAC1 [PMID 15657136, 17202194, 21107423, 21419341, 23312004, 24043306 and 3 more]; RARG [PMID 7791761, 10748061, 10938135, 11467847, 16093479, 16613989 and 2 more]; RUNX2 [PMID 12110689, 12231506, 19264160, 19801668, 21965325, 22617229 and 14 more]; RXRA [PMID 7791761, 10377179, 10383391, 10938135, 11467847, 11606411 and 15 more]; SMAD2 [PMID 9620846, 10197981, 10934479, 11294908, 12193595, 12592392 and 43 more]; SMAD4 [PMID 10197981, 10934479, 11294908, 12592392, 16260601, 19114992 and 3 more].
MAPK3 changes the state of SP3 [PMID 17685427, 18669648, 19690332, 20068231, 20363803, 21406692 and 14 more]; STAT1 [PMID 7543024, 9153303, 10542198, 10645003, 10748192, 10792030 and 92 more]; STAT3 [PMID 7543024, 9153303, 9305919, 9343414, 10521505, 10542198 and 186 more]; STAT5A [PMID 9153303, 10194762, 12407017, 20508164, 21712546, 22547687 and 11 more]; TP53 [PMID 1406679, 8327466, 9254608, 9315650, 9363941, 9467949 and 427 more].
MAPK3 controls phosphorylation of ABI1 [PMID 15657136, 17202194, 17446864, 17855441, 18088087, 18187866 and 48 more]; ADAM17 [PMID 12058067, 18187448, 18722532, 20188673, 21570469, 21586567 and 13 more]; ALOX5 [PMID 12205041, 12670876, 24860872, 36682398]; AR [PMID 7565807, 12015328, 15239671, 15684382, 16282370, 18511414 and 14 more]; ARHGEF2 [PMID 18211802, 18707149, 19261619, 19690332, 22072711, 22617229 and 7 more]; ARRB1 [PMID 10347142, 15456867, 19014372, 19153083, 19413330, 19651622 and 26 more]; ARRB2 [PMID 26324936]; ASB2 [PMID 24044920]; ASL [PMID 36270249]; ATF2 [PMID 7535770, 7737129, 7737130, 7824938, 10777545, 10821277 and 66 more]; BAD [PMID 10558990, 10597268, 10611223, 10976111, 11085518, 11577096 and 74 more]; BAG3 [PMID 15302935, 16964243, 17287340, 17494752, 18212344, 18220336 and 48 more]; BANP [PMID 26080397]; BAZ1B [PMID 19776015, 21983960, 23312004, 23749302, 24719451, 25850435 and 4 more]; BCL2 [PMID 9312139, 9735392, 10567572, 10669763, 10677502, 10766756 and 19 more]; BCL2L11 [PMID 14555991, 14676826, 15486195, 17525735, 18063582, 18174237 and 6 more]; BCL6 [PMID 9649500, 20363803, 21552520, 22424773, 22617229, 23186163 and 9 more]; BLVRA [PMID 17639074, 18463290, 18669648, 20068231, 20736484, 22424773 and 9 more]; BRAF [PMID 8621729, 14654779, 15302935, 15664191, 16508002, 16964243 and 28 more]; CAD [PMID 14991569, 15890648, 17206380, 25472841, 25814448, 31391321 and 1 more]; CALD1 [PMID 10514499, 10712263, 10751321, 11983427, 15956760, 16289153 and 27 more]; CANX [PMID 9642293, 12687620, 16083285, 16565220, 16674116, 17081983 and 69 more]; CAPN2 [PMID 10644690, 11319218, 14993287, 26248159]; CASP8 [PMID 20937773, 21712546, 24342355, 24484936, 26036637, 29233910]; CASP9 [PMID 12792650, 16287866, 16888006, 17466630, 18083711, 18669648 and 4 more].
MAPK3 controls phosphorylation of CDCA5 [PMID 17081983, 18669648, 19276368, 19413330, 20068231, 20363803 and 16 more]; CDK2 [PMID 1396589, 8443411, 9038181, 10085115, 10931829, 11959850 and 55 more]; CDKN1A [PMID 12058028, 12730199, 15964852, 16508017, 16964243, 17325029 and 17 more]; CDKN1B [PMID 10375532, 10781063, 10831586, 10931950, 11250155, 11425869 and 43 more]; CEBPA [PMID 14701740, 16446383, 16807249, 20101026, 26515730]; CEBPB [PMID 8384717, 10995751, 12048245, 12213825, 15878863, 16009338 and 13 more]; CIC [PMID 15302935, 18452278, 19690332, 20071362, 20363803, 20736484 and 16 more]; CIITA [PMID 15210796, 17095509, 18245089, 20538595, 26181363]; CREBBP [PMID 21751375]; CREM [PMID 11466319, 18220336, 18669648, 19276368, 19664994, 21712546 and 4 more]; CRTC3 [PMID 18669648, 19648646, 20068231, 20363803, 21712546, 22115753 and 11 more]; CTNND1 [PMID 15684660, 16964243, 17855441, 19664994, 19664995, 20736484 and 14 more]; CTTN [PMID 10537323, 15302935, 15570572, 16674116, 16964243, 17016520 and 94 more]; DAPK1 [PMID 15616583, 26769850]; DEPTOR [PMID 22017875, 24275569, 24719451, 25159151, 27251275, 35216969]; DHPS [PMID 32989218]; DNM1L [PMID 17494752, 17924679, 18088087, 18187866, 18234856, 18669648 and 114 more]; DUSP1 [PMID 10617468, 18477563, 25204653]; DUSP4 [PMID 22322096, 25204653]; DUSP5 [PMID 19666109]; DUSP6 [PMID 15632084, 19106095, 22848439]; E2F4 [PMID 21498570, 23919615, 24275569, 27251275]; EGFR [PMID 1939237, 2115882, 2543683, 3138233, 7505275, 7805884 and 54 more]; EIF4EBP1 [PMID 10942774, 11553333, 11691836, 11799119, 12138083, 12149254 and 99 more]; EIF4G1 [PMID 23263986, 30012863].
MAPK3 controls phosphorylation of ELK1 [PMID 7588619, 7889942, 8007980, 8262053, 8386592, 8477450 and 42 more]; ELK4 [PMID 9130707, 15207816, 26028036]; EP300 [PMID 18452278, 19413330, 19664994, 19664995, 21406692, 21413766 and 10 more]; EPAS1 [PMID 27251275, 30962349, 35191554, 37473874]; ERBB2 [PMID 21983960, 23186163, 24719451, 25814448, 25850435, 27251275 and 5 more]; ERBB4 [PMID 24719451, 27251275, 31053301]; ESR1 [PMID 7476978, 7491495, 7689695, 7784095, 7984152, 8180109 and 91 more]; ETV6 [PMID 12435397, 15060146, 18022807, 18212344, 19369195, 20068231 and 16 more]; EWSR1 [PMID 19076070, 33293370]; EXOC7 [PMID 16964243, 19413330, 19664994, 20071362, 20097925, 21983960 and 13 more]; FBXW7 [PMID 22399798, 22608923, 25753158, 31152129, 32457290, 33271455 and 1 more]; FGFR1 [PMID 18411303, 23405013, 24141780, 31146385]; FGFR2 [PMID 24275569, 31146385]; FHOD1 [PMID 18088087, 18220336, 18669648, 18691976, 19276368, 19413330 and 14 more]; FOS [PMID 7588633, 7816602, 12134156, 12972619, 16055710, 16464862 and 9 more]; FOSL2 [PMID 18452278, 19276368, 20068231, 21712546, 22424773, 22617229 and 5 more]; FOXO3 [PMID 18204439, 19651622, 19690332, 20068231, 20071362, 20363803 and 18 more]; GAB2 [PMID 15356145, 18180459, 19172738, 23186163, 25884760]; GABBR1 [PMID 37686242]; GATA6 [PMID 18454176, 18669648, 20068231, 21712546]; GLE1 [PMID 19690332, 19691289, 20068231, 21983960, 22115753, 22424773 and 9 more]; GLRA1 [PMID 31433808, 32579955]; GORASP2 [PMID 11408587, 11739401, 12695496, 16533948, 17182854, 17287340 and 30 more]; GRHL1 [PMID 20736484, 33931584]; GSK3B [PMID 16039586, 18451303].
MAPK3 controls phosphorylation of GTF2I [PMID 10648599]; HDAC6 [PMID 24089523, 24275569]; HNF4A [PMID 12740371, 16351573, 17317687, 21598922, 21708125, 23836654 and 2 more]; HNRNPK [PMID 11231586, 11259409, 15302935, 16083285, 16564677, 16674116 and 63 more]; HSF1 [PMID 8940068, 8946918, 9121459, 9535852, 12646186, 12665592 and 93 more]; HSF4 [PMID 16371476, 20620219, 27251275, 30316871]; HSPB8 [PMID 11342557, 18212344, 18220336, 18298377, 18669648, 19276368 and 11 more]; IL2RB [PMID 26152718]; IRS1 [PMID 9335553, 12510059, 12917346, 14769130, 15001544, 15044323 and 14 more]; ISX [PMID 34265398]; ITGB4 [PMID 15121854, 17615294, 19005215, 20870721, 23312004]; JUN [PMID 1496019, 1922387, 7600582, 7737130, 7744008, 7992057 and 160 more]; KARS1 [PMID 5338216, 5572099, 10567402, 14975237, 18644867, 19524539 and 5 more]; KRT8 [PMID 9054461, 9524113, 10623656, 15368451, 16343483, 16554440 and 23 more]; LAT [PMID 15192708]; LCK [PMID 7597029, 8226850, 8506364, 8618896, 21983960, 23749302 and 2 more]; LIFR [PMID 7777512, 10858440, 18624908, 22306348, 25159151, 28122243 and 2 more]; LIMA1 [PMID 15302935, 16565220, 16674116, 17287340, 17446864, 17924679 and 50 more]; LIN28A [PMID 19664995, 21406692, 21983960, 28179426]; LRP6 [PMID 14731402, 16341017, 16890161, 18772438, 20303298, 21237163 and 27 more]; LYL1 [PMID 20844761, 23186163, 23628362, 24667141, 27251275]; MAFG [PMID 20068231, 20860994, 21712546, 22067460, 23186163, 23312004 and 6 more]; MAGEA11 [PMID 18212060, 19828458]; MAP2K1 [PMID 8013650, 8114697, 9351825, 10567369, 12609978, 14993270 and 14 more]; MAP3K11 [PMID 11969422, 18691976, 19369195, 20071362, 20097925, 23312004 and 5 more].
MAPK3 controls phosphorylation of MAPK7 [PMID 12628002, 18669648, 19369195, 19651622, 19664994, 20667468 and 10 more]; MAPT [PMID 7706316, 8318230, 8506352, 8858002, 8930358, 8999860 and 275 more]; MARCKS [PMID 18510355, 18669648, 19413330, 19651622, 19664994, 20068231 and 18 more]; MARS1 [PMID 18669648, 19413330, 20393185, 20562096, 20686112, 21857030 and 7 more]; MAZ [PMID 11809795]; MBP [PMID 1939237, 20886841, 24719451, 27251275]; MCL1 [PMID 12223490, 15241487, 17463001, 18220336, 18676833, 19276368 and 21 more]; MCRIP1 [PMID 19276368, 19651622, 20068231, 20071362, 20363803, 20686112 and 18 more]; MCTS1 [PMID 17016429]; MED1 [PMID 12356758, 16314496, 18452278, 21552520, 21983960, 23749302 and 9 more]; MED14 [PMID 15302935, 18452278, 19369195, 22424773, 23749302, 24049075 and 2 more]; METTL3 [PMID 16964243, 18669648, 19413330, 19664994, 19664995, 19690332 and 18 more]; MITF [PMID 9440696, 10673502, 16162175, 16246839, 20701798, 21749389 and 1 more]; MKNK1 [PMID 9155018, 23186163, 23312004, 23749302, 27251275]; MRTFA [PMID 18669648, 18694962, 19413330, 19651622, 19664995, 20068231 and 22 more]; MTMR2 [PMID 18452278, 18669648, 19351860, 19413330, 19690332, 21372139 and 12 more]; MYB [PMID 8960373, 19651622, 22115753, 23186163, 23749302, 24719451 and 3 more]; MYC [PMID 1651323, 8386367, 10551811, 10866684, 11018017, 11243879 and 96 more]; MYCN [PMID 15302935, 18220336, 19111882, 20068231, 21406692, 21659604 and 17 more]; MYLK [PMID 11964068, 15310280, 18088087, 19413330, 20071362, 21712546 and 9 more]; NCF1 [PMID 8089108, 8130204, 8626435, 9435318, 10400704, 10559253 and 33 more]; NCOA1 [PMID 10660621, 11073973, 12163482, 21550420]; NCOA2 [PMID 11301320, 18669648, 19369195, 19413330, 21406692, 21712546 and 13 more]; NFATC1 [PMID 10652349, 24863062]; NFATC4 [PMID 15657420].
MAPK3 controls phosphorylation of NOS2 [PMID 17804409]; NOXA1 [PMID 20110267]; NR3C1 [PMID 12351702, 17185395, 17440046, 18669648, 19812390, 20047289 and 16 more]; NR3C2 [PMID 20363803, 22798426, 23312004, 24206662, 27184836]; NUP153 [PMID 15302935, 16964243, 18220336, 18669648, 19276368, 19413330 and 43 more]; NUP214 [PMID 19767751]; NUP50 [PMID 16964243, 17287340, 18669648, 19276368, 19413330, 19664995 and 28 more]; OSBP2 [PMID 23186163, 23749302, 30925160]; PALLD [PMID 20068231, 21712546, 22216253, 22424773, 22617229, 24275569 and 1 more]; PCBP2 [PMID 16964243, 17446864, 17475908, 17924679, 18452278, 18669648 and 41 more]; PDE4D [PMID 10022832, 10828059, 11030732, 16973330, 27595237, 31209056]; PGR [PMID 7476977, 8702648, 10628747, 10655479, 11110801, 11509655 and 15 more]; PIP5K1C [PMID 15738269]; PKM [PMID 16964243, 17287340, 18088087, 18187866, 18212344, 18578522 and 62 more]; PLCB1 [PMID 11287604, 11481231]; PML [PMID 15093545, 18212344, 19015637, 19664995, 20071362, 20164059 and 12 more]; POU5F1 [PMID 22474382, 23024368, 32409685, 33565603]; PTPN12 [PMID 18088087, 18669648, 20071362, 21659604, 21876001, 21983960 and 7 more]; PTPRCAP [PMID 28827793, 31537385, 31661482]; PXN [PMID 11784715, 12837288, 15494312, 18042622, 18676874, 19276368 and 5 more]; RAB5A [PMID 10403367, 24719451, 24872409, 25159151, 25814448, 27251275]; RAC1 [PMID 23312004, 24043306, 26816343, 30062409, 33417283]; RAF1 [PMID 9933647, 14654779, 15642359, 15664191, 16093354, 16407412 and 22 more]; RARG [PMID 10748061, 28125680]; REST [PMID 15302935, 18452278, 19413330, 20068231, 21406692, 21983960 and 12 more].
MAPK3 controls phosphorylation of RHOA [PMID 26816343]; RPS3 [PMID 15950189, 17560175]; RPS6KA1 [PMID 8387505, 9430688, 11335727, 11532940, 11544482, 11583116 and 81 more]; RPS6KA5 [PMID 9687510, 11018520, 12414794, 14578350, 15522277, 15568999 and 9 more]; RPTOR [PMID 15302935, 16964243, 18187866, 18452278, 18491316, 18669648 and 64 more]; RRAS [PMID 20068231, 21712546, 23312004, 24275569, 25159151, 27086924]; RRAS2 [PMID 18578522, 18669648, 18691976, 19369195, 19413330, 19664994 and 37 more]; RRN3 [PMID 12620228, 21098478]; RSPH3 [PMID 19684019]; RUNX1 [PMID 8668214, 15475366, 16046550, 17015473, 17023045, 18003885 and 14 more]; RUNX2 [PMID 12231506, 19264160, 19801668, 21965325, 22617229, 23312004 and 13 more]; RXRA [PMID 10377179, 10383391, 11606411, 11826406, 12048211, 12824162 and 9 more]; SEC16A [PMID 15302935, 18669648, 19651622, 20071362, 20548102, 21552520 and 15 more]; SH2B1 [PMID 10473609, 18220336, 18669648, 19276368, 21712546, 22617229 and 6 more]; SHARPIN [PMID 18669648, 21712546, 22424773, 22617229, 23186163, 23312004 and 9 more]; SHOC2 [PMID 30865892]; SLC6A4 [PMID 19270731, 24450286]; SMAD2 [PMID 9620846, 10197981, 12193595, 15520018, 16156666, 17035229 and 37 more]; SMAD4 [PMID 25373906, 28115363]; SMURF1 [PMID 35654587]; SORBS3 [PMID 15184391, 17486060]; SP1 [PMID 11904305, 14593115, 14744793, 15302935, 16377629, 16964243 and 27 more]; SP3 [PMID 17685427, 18669648, 19690332, 20068231, 20363803, 21406692 and 14 more]; SPHK1 [PMID 14532121, 15623571, 16243846, 16522638, 18852266, 19815712 and 5 more]; SPHK2 [PMID 17311928, 18691976, 21983960, 22424773, 22617229, 23186163 and 6 more].
MAPK3 controls phosphorylation of SREBF1 [PMID 10915800, 18403372, 18669648, 20863500, 22384276, 23312004 and 2 more]; SREBF2 [PMID 14988395, 18403372]; STAT1 [PMID 7543024, 9153303, 10542198, 10645003, 10748192, 10792030 and 92 more]; STAT3 [PMID 7543024, 9153303, 9305919, 9343414, 10521505, 10542198 and 186 more]; STAT5A [PMID 9153303, 10194762, 12407017, 20508164, 21712546, 22547687 and 11 more]; STMN1 [PMID 1737801, 7775478, 7925472, 8125092, 8144611, 8245003 and 116 more]; SULT4A1 [PMID 19439498, 20920535]; SYMPK [PMID 18452278, 18669648, 19413330, 19651622, 20363803, 20686112 and 15 more]; TAB1 [PMID 14592977, 16845370, 18021073, 19393267, 22216226, 22307082 and 3 more]; TAL1 [PMID 11904294, 19651622, 19690332, 23186163, 23749302, 27251275]; TAL2 [PMID 8152805]; TH [PMID 1680128, 7901013, 9920892, 11359875, 12421349, 14570886 and 6 more]; THRB [PMID 12809513]; TOB1 [PMID 12050114, 12151396, 22252318, 26165839]; TOP2A [PMID 7635160, 11699638, 15302935, 16565220, 16964243, 17081983 and 67 more]; TP53 [PMID 1406679, 8327466, 9254608, 9315650, 9363941, 9467949 and 426 more]; TPD52 [PMID 22617229, 27362937, 35194188]; TRAP1 [PMID 25814448, 28099845]; TRPV3 [PMID 29084846]; TSC2 [PMID 15647351, 15851026, 17671177, 20008839, 21983960, 23186163 and 6 more]; TTK [PMID 17924679, 18083840, 18545697, 18669648, 18680479, 18691976 and 29 more]; TWIST1 [PMID 21502402, 22617229, 24719451, 25850435, 26959880, 26975371 and 4 more]; USP11 [PMID 18669648, 19664995, 21712546, 22424773, 23749302, 24275569 and 5 more]; WASF2 [PMID 15657136, 17202194, 21107423, 21419341, 24415754, 25342748]; WTAP [PMID 15302935, 18452278, 18491316, 18669648, 19413330, 19651622 and 32 more].
MAPK3 controls phosphorylation of WWC1 [PMID 22784093, 24269383]; XBP1 [PMID 23186163, 23277279, 23312004, 23749302, 24719451, 27251275]; YTHDF2 [PMID 16964243, 18452278, 18691976, 19651622, 19664994, 20068231 and 14 more].
MAPK3 has its phosphorylation controlled by CDK1 [PMID 26459638]; JAK2 [PMID 1835084, 7535768, 7651428, 7687743, 8155326, 8444886 and 958 more]; MAP2K1 [PMID 1330321, 1381507, 1835084, 7535768, 7559390, 7651428 and 1060 more]; MAP2K2 [PMID 1330321, 1381507, 1835084, 7535768, 7559390, 7651428 and 1059 more]; RET [PMID 1835084, 7535768, 7687743, 8155326, 8444886, 8626767 and 946 more].
MAPK3 has its state changed by JAK2 [PMID 1330321, 1835084, 1883394, 7535768, 7651428, 7687743 and 1053 more]; MAP2K1 [PMID 1330321, 1381507, 1835084, 3287375, 7535768, 7559390 and 1109 more]; MAP2K2 [PMID 1330321, 1381507, 1835084, 3287375, 7535768, 7559390 and 1099 more].